IL13: innate immunity interactions
Curated in InnateDB. Organism: Homo sapiens.

Complex of 3 interactors (physical association). protein cross-linking with a bifunctional reagent, fibroblast, PMID 8910586; x-ray crystallography, PMID 18243101
ELAVL1 interacts with IL13 (transcriptional regulation; IL13 rna). coimmunoprecipitation, T cell, T-lymphocyte cell line, PMID 18279945; affinity chromatography technology, T cell, T-lymphocyte cell line, PMID 18279945
EMG1 interacts with IL13 (physical association; IL13 dna). affinity chromatography technology, T cell, T-lymphocyte cell line, PMID 20051514
IL13 interacts with G3BP1 (physical association; IL13 dna). affinity chromatography technology, T cell, T-lymphocyte cell line, PMID 20051514
IL13 interacts with GATA3 (physical association; IL13 dna). unspecified method, PMID 11893731; chromatin immunoprecipitation assay, T cell, peripheral blood, PMID 22039304; chromatin immunoprecipitation assay, lymphocyte, T-lymphocyte cell line, PMID 22226971; chromatin immunoprecipitation assay, T-helper 2 cell, peripheral blood mononuclear cell, PMID 21849680; chromatin immunoprecipitation assay, lymphocyte, T-lymphocyte cell line, PMID 19080345; chromatin immunoprecipitation assay, CD4-positive, alpha-beta T cell, umbilical cord, PMID 21989417; chromatin immunoprecipitation assay, lymphocyte, T-lymphocyte cell line, PMID 23796028; chromatin immunoprecipitation assay, T-helper 1 cell, peripheral blood, PMID 23232398
IL13 interacts with HSPA8 (physical association; IL13 dna). affinity chromatography technology, T cell, T-lymphocyte cell line, PMID 20051514
IL13 interacts with IL13RA1 (physical association). saturation binding, PMID 9013879; competition binding, epithelial cell, ovary cell line, PMID 11313257; surface plasmon resonance array, fibroblast, PMID 16751391
IL13 interacts with IL13RA2 (physical association). protein cross-linking with a bifunctional reagent, renal cell carcinoma cell, PMID 8663118; saturation binding, kidney, PMID 8663118; competition binding, epithelial cell, ovary cell line, PMID 11313257
IL13 interacts with ILF2 (physical association; IL13 dna). affinity chromatography technology, T cell, T-lymphocyte cell line, PMID 20051514; chromatin immunoprecipitation assay, T cell, T-lymphocyte cell line, PMID 20051514
IL13 interacts with JUN (physical association; IL13 dna). chromatin immunoprecipitation assay, CD4-positive, alpha-beta T cell, umbilical cord, PMID 21989417
IL13 interacts with KHDRBS1 (physical association; IL13 dna). affinity chromatography technology, T cell, T-lymphocyte cell line, PMID 20051514
IL13 interacts with MYB (physical association; IL13 dna). chromatin immunoprecipitation assay, T cell, peripheral blood, PMID 22039304
IL13 interacts with NFATC2 (physical association; IL13 dna). chromatin immunoprecipitation assay, lymphocyte, T-lymphocyte cell line, PMID 22226971
IL13 interacts with STAT3 (physical association; IL13 dna). chromatin immunoprecipitation assay, B cell, peripheral blood, PMID 21398617
ILF3 interacts with IL13 (physical association; IL13 dna). affinity chromatography technology, T cell, T-lymphocyte cell line, PMID 20051514; chromatin immunoprecipitation assay, T cell, T-lymphocyte cell line, PMID 20051514
NFATC1 interacts with IL13 (physical association; IL13 dna). chromatin immunoprecipitation assay, B cell, peripheral blood, PMID 21398617; chromatin immunoprecipitation assay, CD4-positive, alpha-beta T cell, umbilical cord, PMID 21989417; chromatin immunoprecipitation assay, lymphocyte, T-lymphocyte cell line, PMID 23796028
PUF60 interacts with IL13 (physical association; IL13 dna). affinity chromatography technology, T cell, T-lymphocyte cell line, PMID 20051514
TBX21 interacts with IL13 (physical association; IL13 dna). chromatin immunoprecipitation assay, T-helper 1 cell, peripheral blood, PMID 23232398